Pathway figure: Pathway of c-Fos-mediated Lewis y in response to TGFB1
Paper: c-Fos mediates α1, 2-fucosyltransferase 1 and Lewis y expression in response to TGF-β1 in ovarian cancer. Yingying Hao, et al. Oncol Rep. 2017 Dec;38(6):3355-3366. PMC5783580, F6
Candidate Homo sapiens genes, from OCR of the figure and alias matching: MAPK14, FOS, JUN, FUT1, TGFB1, TGFB2, TGFB3, MAPK1, MAPK3, MAPK11, MAPK12, MAPK13, MAPK8, MAPK9, MAPK10, CRK, AIMP2, GRAP2, AHSA1, POLDIP2, EPHB2, FOSB, JUNB, JUND

Caption: Pathway of c-Fos-mediated Lewis y in response to TGF-β1. TGF-β1 activates c-Fos/AP-1 through the MAPK pathway. As a transcriptional factor, c-Fos together with c-Jun upregulated FUT1 expression by binding to its promoter, consequently leading to the enhanced synthesis of Lewis y.
